bile acid biosynthesis, neutral pathway (MetaCyc pathway; reactions matched in BKMS-react)

- 3beta-hydroxy-DELTA5-steroid dehydrogenase (EC 1.1.1.145) [Homo sapiens HSD3B1, HSD3B2; Mus musculus Hsd3b1, Hsd3b2, Hsd3b3, Hsd3b6]; cholest-5-ene-3beta,7alpha-diol 3beta-dehydrogenase (EC 1.1.1.181) [Homo sapiens HSD3B7; Mus musculus Hsd3b7]: cholest-5-ene-3beta,7alpha-diol + NAD+ = 7alpha-hydroxycholest-4-en-3-one + NADH + H+
   note: NADP+ ( see R04264); natural substrates
   ids: KEGG R04263; MetaCyc 1.1.1.181-RXN; SABIO-RK 9288; BRENDA BR29239
- bile acid-CoA:amino acid N-acyltransferase (EC 2.3.1.65) [Homo sapiens BAAT; Mus musculus Baat]: choloyl-CoA + glycine = CoA + glycocholate
   note: natural substrates
   ids: KEGG R03718; MetaCyc GLYCINE-N-CHOLOYLTRANSFERASE-RXN; SABIO-RK 3479; BRENDA BR44066
- bile acid-CoA:amino acid N-acyltransferase (EC 2.3.1.65) [Homo sapiens BAAT; Mus musculus Baat]: choloyl-CoA + taurine = CoA + taurocholate
   note: natural substrates
   ids: KEGG R03720; MetaCyc RXN-9800; SABIO-RK 3481; BRENDA BS321166
- bile acid-CoA:amino acid N-acyltransferase (EC 2.3.1.65) [Homo sapiens BAAT; Mus musculus Baat]: chenodeoxycholoyl-CoA + glycine = CoA + glycochenodeoxycholate
   note: natural substrates
   ids: KEGG R08744; MetaCyc RXN-9851; SABIO-RK 10196; BRENDA BS321175
- 3alpha,7alpha,12alpha-trihydroxy-5beta-cholest-24-enoyl-CoA hydratase (EC 4.2.1.107) [Homo sapiens HSD17B4; Mus musculus Hsd17b4]; enoyl-CoA hydratase 2 (EC 4.2.1.119) [Homo sapiens HSD17B4; Mus musculus Hsd17b4; Saccharomyces cerevisiae S288C FOX2; Arabidopsis thaliana ECH2]: (24R,25R)-3alpha,7alpha,12alpha,24-tetrahydroxy-5beta-cholestanoyl-CoA = (24E)-3alpha,7alpha,12alpha-trihydroxy-5beta-cholest-24-enoyl-CoA + H2O
   note: natural substrates
   ids: KEGG R04813; MetaCyc 4.2.1.107-RXN; BRENDA BR48550,BS374955
-  (EC 1.1.1): (24R,25R)-3alpha,7alpha,12alpha,24-Tetrahydroxy-5beta-cholestanoyl-CoA + NAD+ <=> 3alpha,7alpha,12alpha-Trihydroxy-5beta-24-oxocholestanoyl-CoA + NADH + H+
   note: natural substrates
   ids: KEGG R04812; MetaCyc RXN-9799
- acetyl-CoA C-acyltransferase (EC 2.3.1.16) [Homo sapiens HADHB, SCP2, ACAA1, ACAA2; Mus musculus Hadhb, Scp2, Acaa1a, Acaa1b, Acaa2; Saccharomyces cerevisiae S288C POT1; Escherichia coli K-12 fadA, fadI; Arabidopsis thaliana KAT1, PED1, KAT5; Bacillus subtilis subsp. subtilis str. 168 fadA]; propanoyl-CoA C-acyltransferase (EC 2.3.1.176) [Homo sapiens SCP2; Mus musculus Scp2]: 3alpha,7alpha,12alpha-trihydroxy-5beta-cholanoyl-CoA + propanoyl-CoA = CoA + 3alpha,7alpha,12alpha-trihydroxy-24-oxo-5beta-cholestanoyl-CoA
   note: natural substrates
   ids: KEGG R03719; MetaCyc 2.3.1.176-RXN; SABIO-RK 3480; BRENDA BR48555
- propanoyl-CoA C-acyltransferase (EC 2.3.1.176) [Homo sapiens SCP2; Mus musculus Scp2]: chenodeoxycholoyl-CoA + propanoyl-CoA = 3alpha,7alpha-dihydroxy-24-oxo-5beta-cholestanoyl CoA + coenzyme A
   note: natural substrates
   ids: MetaCyc RXN-9850
- cholestanetriol 26-monooxygenase (EC 1.14.15.15) [Homo sapiens CYP27A1; Mus musculus Cyp27a1]; no enzyme assigned: 5beta-cholestane-3alpha,7alpha,12alpha-triol + 2 reduced adrenodoxin + 2 H+ + O2 = (25R)-5beta-cholestane-3alpha,7alpha,12alpha,26-tetraol + 2 oxidized adrenodoxin + H2O
   note: Requires ferrodoxin. Acts on |FRAME: CHOLESTEROL|, cholest-5-en-3α,7α-diol, 7α-hydroxycholest-4-en-3-one, 5β-cholestane-3α,7α-diol as well as |FRAME: 5-BETA-CHOLESTANE-3-ALPHA7-ALPHA12-ALP|. With cholesterol as well as 26-hydroxycholesterol, 24-hydroxy- and 25-hydroxycholesterol are also formed. With prolonged treatment, 26-hydroxycholesterol is converted into the corresponding 27-aldehyde and 27-oic acid.; natural substrates, generic
   ids: KEGG R04807; MetaCyc CHOLESTANETRIOL-26-MONOOXYGENASE-RXN; BRENDA BR50217,BS288576
- no enzyme assigned; cholestanetriol 26-monooxygenase (EC 1.14.15.15) [Homo sapiens CYP27A1; Mus musculus Cyp27a1]: (25R)-5beta-cholestane-3alpha,7alpha,12alpha,26-tetraol + 2 reduced adrenodoxin + 2 H+ + O2 = (25R)-3alpha,7alpha,12alpha-trihydroxy-5beta-cholestan-26-al + 2 oxidized adrenodoxin + 2 H2O
   note: natural substrates, generic
   ids: KEGG R03507; MetaCyc CHOLESTANETETRAOL-26-DEHYDROGENASE-RXN; BRENDA BR50218,BS257109
- cholestanetriol 26-monooxygenase (EC 1.14.15.15) [Homo sapiens CYP27A1; Mus musculus Cyp27a1]; 3alpha,7alpha,12alpha-trihydroxycholestan-26-al 26-oxidoreductase (EC 1.2.1.40): (25R)-3alpha,7alpha,12alpha-trihydroxy-5beta-cholestan-26-al + 2 reduced adrenodoxin + 2 H+ + O2 = (25R)-3alpha,7alpha,12alpha-trihydroxy-5beta-cholestan-26-oate + 2 oxidized adrenodoxin + H2O
   note: natural substrates, generic
   ids: KEGG R08761; MetaCyc 1.2.1.40-RXN; BRENDA BR50219,BS387400
- 3alpha,7alpha-Dihydroxy-5beta-cholestanate-CoA ligase (EC 6.2.1.28); cholate-CoA ligase (EC 6.2.1.7) [Homo sapiens SLC27A2, SLC27A5; Mus musculus Slc27a2, Slc27a5]: ATP + (25R)-3alpha,7alpha-dihydroxy-5beta-cholestan-26-oate + CoA = AMP + diphosphate + (25R)-3alpha,7alpha-dihydroxy-5beta-cholestanoyl-CoA
   note: natural substrates
   ids: KEGG R04507,R08738; MetaCyc 6.2.1.28-RXN; BRENDA BR80,BS273
- DELTA4-3-oxosteroid 5beta-reductase (EC 1.3.1.3) [Homo sapiens AKR1D1; Mus musculus Akr1d1; Arabidopsis thaliana VEP1]: 7alpha,12alpha-dihydroxy-4-cholesten-3-one + NADPH = 7alpha,12alpha-dihydroxy-5-beta-cholestan-3-one + NADP+
   note: natural substrates
   ids: KEGG R04823; MetaCyc RXN-9794; SABIO-RK 4468; BRENDA BS258371
- bile acid-CoA:amino acid N-acyltransferase (EC 2.3.1.65) [Homo sapiens BAAT; Mus musculus Baat]: chenodeoxycholoyl-CoA + taurine = CoA + taurochenodeoxycholate
   note: natural substrates
   ids: KEGG R08745; MetaCyc RXN-9852; SABIO-RK 10188; BRENDA BS321176
- cholate-CoA ligase (EC 6.2.1.7) [Homo sapiens SLC27A2, SLC27A5; Mus musculus Slc27a2, Slc27a5]: ATP + 3alpha,7alpha,12alpha-trihydroxy-5beta-cholestanate + CoA = AMP + diphosphate + 3alpha,7alpha,12alpha-trihydroxy-5beta-cholestanoyl-CoA
   note: natural substrates
   ids: KEGG R04580,R08733; MetaCyc 6.2.1.29-RXN; SABIO-RK 4251; BRENDA BS363620
- alpha-methylacyl-CoA racemase (EC 5.1.99.4) [Homo sapiens AMACR; Mus musculus Amacr]: (25S)-trihydroxycoprostanoyl-CoA = (25R)-trihydroxycoprostanoyl-CoA
   note: natural substrates
   ids: KEGG R08734; MetaCyc RXN-9797; SABIO-RK 10542; BRENDA BS390365
- DELTA4-3-oxosteroid 5beta-reductase (EC 1.3.1.3) [Homo sapiens AKR1D1; Mus musculus Akr1d1; Arabidopsis thaliana VEP1]: 7alpha-hydroxy-4-cholesten-3-one + NADPH = (5beta,7alpha)-7-hydroxycholestan-3-one + NADP+
   note: natural substrates
   ids: KEGG R04817; MetaCyc RXN-9840; SABIO-RK 4465; BRENDA BS396107
- 3alpha-hydroxysteroid 3-dehydrogenase (Re-specific) (EC 1.1.1.213); 3alpha-hydroxysteroid 3-dehydrogenase (Si-specific) (EC 1.1.1.50): 3alpha,7alpha,12alpha-Trihydroxy-5beta-cholestane + NAD+ <=> 7alpha,12alpha-Dihydroxy-5beta-cholestan-3-one + NADH + H+
   note: The enzyme acts on multiple 3α-hydroxysteroids. A-specific with respect to NAD+ or NADP+. cf. |FRAME: RXN-13688 "EC 1.1.1.50, 3α-hydroxysteroid 3-dehydrogenase (B-specific)"|.; natural substrates
   ids: KEGG R04824; MetaCyc RXN-9796_WOP
- 3alpha,7alpha,12alpha-trihydroxy-5beta-cholestanoyl-CoA 24-hydroxylase (EC 1.17.99.3);  (EC 1.3.99): (25S)-3alpha,7alpha,12alpha-Trihydroxy-5beta-cholestan-26-oyl-CoA + Acceptor <=> (24E)-3alpha,7alpha,12alpha-Trihydroxy-5beta-cholest-24-enoyl-CoA + Reduced acceptor
   note: branched-chain acyl-CoA oxidase uses oxygen [CPD:C00007] as the acceptor (similar to ec 1.3.3.6, R00388); natural substrates, generic
   ids: KEGG R08735; MetaCyc RXN-9798
- no enzyme assigned; 3alpha,7alpha,12alpha-trihydroxy-5beta-cholestanoyl-CoA 24-hydroxylase (EC 1.17.99.3): (25S)-3alpha,7alpha-Dihydroxy-5beta-cholestanoyl-CoA + Acceptor <=> (24E)-3alpha,7alpha-Dihydroxy-5beta-cholest-24-enoyl-CoA + Reduced acceptor
   note: branched-chain acyl-CoA oxidase uses oxygen [CPD:C00007] as the acceptor (similar to ec 1.3.3.6, R00388); natural substrates, generic
   ids: KEGG R08740; MetaCyc RXN-9846
- 3alpha-hydroxysteroid 3-dehydrogenase (Re-specific) (EC 1.1.1.213); 3alpha-hydroxysteroid 3-dehydrogenase (Si-specific) (EC 1.1.1.50): 3alpha,7alpha-Dihydroxy-5beta-cholestane + NAD+ <=> 7alpha-Hydroxy-5beta-cholestan-3-one + NADH + H+
   note: The enzyme acts on multiple 3α-hydroxysteroids. A-specific with respect to NAD+ or NADP+. cf. |FRAME: RXN-13688 "EC 1.1.1.50, 3α-hydroxysteroid 3-dehydrogenase (B-specific)"|.; natural substrates
   ids: KEGG R04818; MetaCyc RXN-9841_WOP; SABIO-RK 4466
- 5beta-cholestane-3alpha,7alpha-diol 12alpha-hydroxylase (EC 1.14.14.139) [Homo sapiens CYP8B1; Mus musculus Cyp8b1]: 7alpha-hydroxycholest-4-en-3-one + reduced [NADPH-hemoprotein reductase] + dioxygen = 7alpha,12alpha-dihydroxycholest-4-en-3-one + oxidized [NADPH-hemoprotein reductase] + H2O
   note: natural substrates, generic, protein
   ids: MetaCyc 1.14.13.95-RXN
- cholesterol 7alpha-monooxygenase (EC 1.14.14.23) [Homo sapiens CYP7A1; Mus musculus Cyp7a1]: cholesterol + reduced [NADPH-hemoprotein reductase] + dioxygen = 7alpha-hydroxycholesterol + oxidized [NADPH-hemoprotein reductase] + H2O
   note: natural substrates, generic, protein
   ids: MetaCyc CHOLESTEROL-7-ALPHA-MONOOXYGENASE-RXN
- no enzyme assigned: 5beta-cholestane-3alpha,7alpha-diol + reduced  adrenodoxin + H+ + dioxygen = (25R)-5beta-cholestane-3alpha,7alpha,26-triol + oxidized adrenodoxin + H2O
   note: natural substrates, generic
   ids: MetaCyc RXN-9842
- no enzyme assigned: (25R)-5beta-cholestane-3alpha,7alpha,26-triol + reduced  adrenodoxin + H+ + dioxygen = (25R)-3alpha,7alpha-dihydroxy-5beta-cholestan-26-al + oxidized adrenodoxin + H2O
   note: natural substrates, generic
   ids: MetaCyc RXN-9843
- no enzyme assigned: (25R)-3alpha,7alpha-dihydroxy-5beta-cholestan-26-al + reduced  adrenodoxin + dioxygen + H+ = (25R)-3alpha,7alpha-dihydroxy-5-beta-cholestanate + oxidized adrenodoxin + H2O
   note: natural substrates, generic
   ids: MetaCyc RXN-9844
- no enzyme assigned: (24R,25R)-3alpha,7alpha,24-trihydroxy-5beta-cholestanoyl CoA + NAD+ = 3alpha,7alpha-dihydroxy-24-oxo-5beta-cholestanoyl CoA + NADH + H+
   note: natural substrates
   ids: MetaCyc RXN-9848
- alpha-methylacyl-CoA racemase (EC 5.1.99.4) [Homo sapiens AMACR; Mus musculus Amacr]: (25R)-3alpha,7alpha-Dihydroxy-5beta-cholestanoyl-CoA <=> (25S)-3alpha,7alpha-Dihydroxy-5beta-cholestanoyl-CoA
   note: natural substrates
   ids: KEGG R08739; MetaCyc RXN-9845
- 3alpha-hydroxysteroid 3-dehydrogenase (Re-specific) (EC 1.1.1.213); 3alpha-hydroxysteroid 3-dehydrogenase (Si-specific) (EC 1.1.1.50): 7alpha,12alpha-dihydroxy-5beta-cholestan-3-one + NADPH + H+ = 5beta-cholestane-3alpha,7alpha,12alpha-triol + NADP+
   note: The enzyme acts on multiple 3α-hydroxysteroids. A-specific with respect to NAD+ or NADP+. cf. |FRAME: RXN-13688 "EC 1.1.1.50, 3α-hydroxysteroid 3-dehydrogenase (B-specific)"|.; natural substrates
   ids: KEGG R04825; MetaCyc RXN-9796; SABIO-RK 4470; BRENDA BS422687
- 3alpha,7alpha,12alpha-trihydroxy-5beta-cholest-24-enoyl-CoA hydratase (EC 4.2.1.107) [Homo sapiens HSD17B4; Mus musculus Hsd17b4]: (24E)-3alpha,7alpha-Dihydroxy-5beta-cholest-24-enoyl-CoA + H2O <=> (24R,25R)-3alpha,7alpha,24-Trihydroxy-5beta-cholestanoyl-CoA
   note: natural substrates
   ids: KEGG R04809; MetaCyc RXN-9847
- 3alpha-hydroxysteroid 3-dehydrogenase (Re-specific) (EC 1.1.1.213); 3alpha-hydroxysteroid 3-dehydrogenase (Si-specific) (EC 1.1.1.50): 7alpha-hydroxy-5beta-cholestan-3-one + NADPH + H+ = 5beta-cholestane-3alpha,7alpha-diol + NADP+
   note: The enzyme acts on multiple 3α-hydroxysteroids. A-specific with respect to NAD+ or NADP+. cf. |FRAME: RXN-13688 "EC 1.1.1.50, 3α-hydroxysteroid 3-dehydrogenase (B-specific)"|.; natural substrates
   ids: KEGG R04819; MetaCyc RXN-9841; SABIO-RK 4467; BRENDA BS422688
Gene names in square brackets are Swiss-Prot proteins with that EC number.